Subunit: PI4K2A
Organism: Homo sapiens

Complexes listed under this subunit:
1. PI4K2A x2 [PDB; PDB:4hne, PDB:4hnd]
2. PIP5K1B-PI4K2A complex: PIP5K1B, PI4K2A [CORUM; PMID 19561074]